Gypenoside XXV
KEGG compound C08949

[Properties]
Formula: C47H78O18
Exact mass: 930.5188
Mol weight: 931.11

[Classification]
Lipids > PR  Prenol lipids > PR01 Isoprenoids > PR0106 C30 isoprenoids (triterpenes) > PR010608 Dammarane triterpenoids
Phytochemical compounds > Terpenoids > Triterpenoids (C30) > Others
Glycosides > O-glycosides > Saponins > Triterpenoid

[Cross-references]
CAS: 81474-84-2
PubChem: 11141
ChEBI: 5579
KNApSAcK: C00003524
J-GLOBAL: J2.767.466F
